Text mining of the figure suggests these Homo sapiens genes: PPP1CA, SPECC1, PRSS57, SOD1, FASTK, FOXD3-AS1

Caption: Proposed mechanism of MPro autoprocessing.A, the ∼30 kb SARS-CoV-2 genome codes for the various proteins in 14 ORFs (33). Two major polyproteins (pps) are encoded in ORFs, 1a (nsp1–nsp10) and 1 ab (nsp1–nsp16), the processed proteins of which make up the replication–transcription complex. pp1ab is synthesized via a translation frameshifting (denoted FS) mechanism. The two virally encoded proteases, PLPro (papain-like), within nsp3, and 3C-like main protease (MPro, nsp5), are responsible for the processing of pp1a and pp1ab. In the precursor form, MPro is anchored on either side through transmembrane helices (black bars) within nsp4 and nsp6 (1, 32, 33). MPro is responsible for its own release (termed autoprocessing) and cleavage of the rest of the sites between nsp7 and nsp16. B, catalytic (domains I and II) and helical (domain III) regions are shown as orange and blue ovals, respectively. Solid black lines denote the N-terminal residues (N-finger) of MPro. Dashed black and solid blue lines represent the truncated nsp4 and nsp6 regions flanking the N and C termini of MPro. Catalytic dyad H41 and C145 residues are indicated as red circles in the top-left monomer cartoon. Details of the N-terminal intramolecular autoprocessing mechanism are described in the study by Aniana et al. (3). The low catalytic activity, because of the active site loop equilibrium being mainly in the inactive conformation of the monomeric precursor, permits slow N-terminal intramolecular cleavage as displayed by first-order kinetics, that is, unimolecular reaction. Since inhibitor (or substrate) binding promotes dimer formation, a population of the dimeric precursor with increased catalytic activity can undergo fast and faster N-terminal intramolecular processing of the homodimer (3) and heterodimer (21), respectively, relative to the monomeric precursor’s processing in the reaction pathway. The fact that the monomeric intermediate precursor does not undergo C-terminal cleavage (3) and is cleaved only upon adding mature MProWT indicated that the C-terminal reaction is intermolecular. The current study demonstrates that N-terminal cleavage is concomitant with stable dimer formation of the intermediate precursor and describes the mechanism of the C-terminal autoprocessing reaction by comparing the efficacy of cleavage of the intermediate precursor being in equilibrium between a dimer and monomer. C, pathway to C-terminal processing of MPro from a model precursor. S, D, M, and (IP)2 denote substrate, dimer, monomer, and two molecules of IP, respectively. The presence of SD-IP species in the dimer pathway is confirmed by the presence of MProC145A in the bound fraction (Fig. 3D, lane [B]), where MProC145A will be present only when it purifies in the bound fraction as a heterodimer. MPro, main protease; nsp, nonstructural protein; SARS-CoV-2, severe acute respiratory syndrome coronavirus 2
Paper: Cleavage at the nsp5–nsp6 site of SARS-CoV-2 main protease intermediate precursor is faster from a monomer than a dimer form. Annie Aniana, et al. J Biol Chem. 2026 May;302(5). PMC13125995, F8
Pathway figure: MPro autoprocessing
